Candidate Homo sapiens genes, from OCR of the figure and alias matching: ELF3, PRR9, PRR7, PRR3

Caption: Up-regulated circadian rhythm pathway and phenological effects of cul4 mutant. (A) Significantly up-regulated circadian rhythm pathway in cul4.5 compared with Bonus based on pathway enrichment analysis on RNA-seq conducted on seedlings (Z10). Orange: up-regulated in seedling; the green and white boxes are rice-specific and reference pathway, respectively. (Circadian rhythm—plant KEGG pathway identifier 04712; abbreviations list found at https://www.genome.jp/pathway/ath04712.) (B) Awn tipping and Heading date in cul4.5 NIL compared with Bowman. Data presented as box plot with individual data (n≥7) shown by coloured dots. The box extends from 25th to 75th percentiles and the horizontal line represents the median. Significant differences are shown: **P<0.01, according to Student’s t-test
Paper: Pleiotropic effects of barley BLADE-ON-PETIOLE gene Uniculme4 on plant architecture and the jasmonic acid pathway. Elahe Tavakol, et al. J Exp Bot. 2025 May 27;76(8). PMC12116171, F3
Pathway figure: Up-regulated circadian rhythm pathway and phenological effects of cul4 mutant
